MYLIP: pathway-derived functional interactions
Reactome functional interaction network. Organism: Homo sapiens.

MYLIP acts on [catalysis, same complex, shared input] UBE2A.
MYLIP acts on [catalysis] VLDLR.
MYLIP acts on and is acted on by [catalysis, same complex, shared input] RPS27A, UBA52, UBB, UBC.
MYLIP acts on and is acted on by [catalysis, shared input] BTRC, CCNF, CUL1, DTX3L, FBXL12, FBXL13, FBXL14, FBXL15, FBXL16, FBXL18, FBXL19, FBXL20, FBXL21P, FBXL22, FBXL3, FBXL4, FBXL5, FBXL7, FBXL8, FBXO10, FBXO11, FBXO15, FBXO17, FBXO2, FBXO21, FBXO22, FBXO27, FBXO30, FBXO31, FBXO32, FBXO4, FBXO40, FBXO41, FBXO44, FBXO6, FBXO7, FBXO9, FBXW10, FBXW11, FBXW12, FBXW2, FBXW4, FBXW5, FBXW7, FBXW8, FBXW9, HECTD2, HERC5, HERC6, HUWE1, LMO7, LONRF1, MIB2, NEDD4L, RBBP6, RBCK1, RBX1, RLIM, RNF114, RNF115, RNF144B, RNF19A, RNF19B, RNF213, RNF217, SIAH1, SIAH2, SKP1, SKP2, SMURF2, SPSB1, TRIM21, TRIM36, TRIM69, TRIP12, UBR2, UNKL, WSB1, ZNRF1, ZNRF2.
MYLIP is acted on by [activation] NR1H2, NR1H3.
MYLIP is acted on by [expression control] TAF1.